Peptidoglycan biosynthesis in Caldicellulosiruptor saccharolyticus (strain ATCC 43494 / DSM 8903 / Tp8T 6331)

Class: Cell wall biogenesis

Member: D-alanine--D-alanine ligase, gene ddl (Csac_1372), UniProt A4XJ89, EC 6.3.2.4
  2 D-alanine + ATP = D-alanyl-D-alanine + ADP + phosphate + H(+) [RHEA:11224]
  Cofactors: Mg(2+), Mn(2+)
  Location: Cytoplasm
  Function: Cell wall formation.
  Evidence for the pathway: by sequence model
Member: Phospho-N-acetylmuramoyl-pentapeptide-transferase, gene mraY (Csac_0922), UniProt A4XI01, EC 2.7.8.13
  UDP-N-acetyl-alpha-D-muramoyl-L-alanyl-gamma-D-glutamyl-meso-2,6-diaminopimeloyl-D-alanyl-D-alanine + di-trans,octa-cis-undecaprenyl phosphate = di-trans,octa-cis-undecaprenyl diphospho-N-acetyl-alpha-D-muramoyl-L-alanyl-D-glutamyl-meso-2,6-diaminopimeloyl-D-alanyl-D-alanine + UMP [RHEA:28386]
  Cofactors: Mg(2+)
  Location: Cell membrane; Multi-pass membrane protein
  Function: Catalyzes the initial step of the lipid cycle reactions in the biosynthesis of the cell wall peptidoglycan: transfers peptidoglycan precursor phospho-MurNAc-pentapeptide from UDP-MurNAc-pentapeptide onto the lipid carrier undecaprenyl phosphate, yielding undecaprenyl-pyrophosphoryl-MurNAc-pentapeptide, known as lipid I.
  Evidence for the pathway: by sequence model
Member: UDP-N-acetylenolpyruvoylglucosamine reductase, gene murB (Csac_1159), UniProt A4XIM9, EC 1.3.1.98
  UDP-N-acetyl-alpha-D-muramate + NADP(+) = UDP-N-acetyl-3-O-(1-carboxyvinyl)-alpha-D-glucosamine + NADPH + H(+) [RHEA:12248]
  Cofactors: FAD
  Location: Cytoplasm
  Evidence for the pathway: by sequence model
Member: UDP-N-acetylmuramate--L-alanine ligase, gene murC (Csac_0339), UniProt A4XGE5, EC 6.3.2.8
  UDP-N-acetyl-alpha-D-muramate + L-alanine + ATP = UDP-N-acetyl-alpha-D-muramoyl-L-alanine + ADP + phosphate + H(+) [RHEA:23372]
  Location: Cytoplasm
  Evidence for the pathway: by sequence model
Member: UDP-N-acetylmuramoylalanine--D-glutamate ligase, gene murD (Csac_0923), UniProt A4XI02, EC 6.3.2.9
  UDP-N-acetyl-alpha-D-muramoyl-L-alanine + D-glutamate + ATP = UDP-N-acetyl-alpha-D-muramoyl-L-alanyl-D-glutamate + ADP + phosphate + H(+) [RHEA:16429]
  Location: Cytoplasm
  Evidence for the pathway: by sequence model
Member: UDP-N-acetylglucosamine--N-acetylmuramyl-(pentapeptide) pyrophosphoryl-undecaprenol N-acetylglucosamine transferase, gene murG (Csac_0925), UniProt A4XI04, EC 2.4.1.227
  di-trans,octa-cis-undecaprenyl diphospho-N-acetyl-alpha-D-muramoyl-L-alanyl-D-glutamyl-meso-2,6-diaminopimeloyl-D-alanyl-D-alanine + UDP-N-acetyl-alpha-D-glucosamine = di-trans,octa-cis-undecaprenyl diphospho-[N-acetyl-alpha-D-glucosaminyl-(1->4)]-N-acetyl-alpha-D-muramoyl-L-alanyl-D-glutamyl-meso-2,6-diaminopimeloyl-D-alanyl-D-alanine + UDP + H(+) [RHEA:31227]
  Location: Cell membrane; Peripheral membrane protein; Cytoplasmic side
  Function: Cell wall formation. Catalyzes the transfer of a GlcNAc subunit on undecaprenyl-pyrophosphoryl-MurNAc-pentapeptide (lipid intermediate I) to form undecaprenyl-pyrophosphoryl-MurNAc-(pentapeptide)GlcNAc (lipid intermediate II).
  Evidence for the pathway: by sequence model
